Dendritic cells recognize CCL17 via CCR4 and activate T cells through downstream signaling pathways, while also secreting IL-33 in response to DAMPs stimulation
Oxidative stress, DAMPs, and immune cells in acute pancreatitis: molecular mechanisms and therapeutic prospects. Hanwen Chen, et al. Front Immunol. 2025;16(NA). PMC12405227, F3

(a) Dendritic cells recognize CCL17 via CCR4 and activate T cells through downstream signaling pathways, while also secreting IL-33 in response to DAMPs stimulation. (b) In Treg or Th22 cells, the AhR signaling pathway is activated, leading to the secretion of IL-10 and IL-22, which regulate T cell differentiation. (c) Mast cells receive IL-33 signaling and undergo degranulation. AhR, Aryl hydrocarbon receptor; ARNT, Aryl hydrocarbon receptor nuclear translocator; CCL17, Chemokine (C-C motif) ligand 17; CCR4, C-C chemokine receptor type 4; CD80, Cluster of differentiation 80; CYP1A1, Cytochrome P450 family 1 subfamily A member 1; CYP1B1, Cytochrome P450 family 1 subfamily B member 1; ER, Endoplasmic reticulum; GPCR, G protein-coupled receptor; MHC, Major histocompatibility complex; ST2, Suppression of tumorigenicity 2 (IL-33 receptor)

Possible Homo sapiens genes, matched automatically to the figure's text: CCR4, NLRP3, CD86, CD80, IL33, ST2, AHR, ARNT, CYP1A1
